LRRC8D: innate immunity interactions
Curated in InnateDB. Organism: Homo sapiens.

- APP interacts with LRRC8D (physical association). protein array, PMID 21832049